Kinase: Tek (TEK receptor tyrosine kinase)
Organism: Mus musculus
Source: PhosphoSitePlus kinase-substrate dataset
Notation: residue and position, then seven residues on each side, with modifiable residues in lower case

Substrates (1):
- Tek (TEK receptor tyrosine kinase): Y1100 MLEERKTyVNTTLyE (in vivo and in vitro)
